MNXR146739: Xanthine dehydrogenase

Reaction: NADH (MNXM10) + urate (MNXM1105965) + H(+) (MNXM1) = xanthine (MNXM174) + NAD(+) (MNXM8) + H2O (WATER)
Mass and charge balanced.
Compounds:
- NADH (MNXM10; chebi:57945), C21H27N7O14P2, charge -2, SMILES NC(=O)C1=CN([C@@H]2O[C@H](COP(=O)([O-])OP(=O)([O-])OC[C@H]3O[C@@H](N4C=NC5=C4N=CN=C5N)[C@H](O)[C@@H]3O)[C@@H](O)[C@H]2O)C=CC1
- urate (MNXM1105965; chebi:17775), C5H4N4O3, charge 0, SMILES O=C1NC(=O)C2=C(N1)NC(=O)N2
- H(+) (MNXM1; mnx:PROTON), H, charge 1, SMILES [H+]
- xanthine (MNXM174; chebi:17712), C5H4N4O2, charge 0, SMILES O=C1NC(=O)C2=C(NC=N2)N1
- NAD(+) (MNXM8; chebi:57540), C21H26N7O14P2, charge -1, SMILES NC(=O)C1=CC=C[N+]([C@@H]2O[C@H](COP(=O)([O-])OP(=O)([O-])OC[C@H]3O[C@@H](N4C=NC5=C4N=CN=C5N)[C@H](O)[C@@H]3O)[C@@H](O)[C@H]2O)=C1
- H2O (WATER; mnx:WATER), H2O, charge 0, SMILES [H]O[H]
EC numbers: 1.1.1.204 (Transferred entry: 1.17.1.4); 1.17.1.4 (xanthine dehydrogenase)

The same reaction in each source database:
- BiGG XAND (Xanthine dehydrogenase): H+ + Nicotinamide adenine dinucleotide - reduced + Urate C5H4N4O3 = H2O H2O + Nicotinamide adenine dinucleotide + Xanthine
- BiGG XANDp (Xanthine dehydrogenase, peroxisomal): H+ + Nicotinamide adenine dinucleotide - reduced + Urate C5H4N4O3 = H2O H2O + Nicotinamide adenine dinucleotide + Xanthine
- KEGG R02103 (xanthine:NAD+ oxidoreductase): Xanthine + NAD+ + H2O <=> Urate + NADH + H+
- MetaCyc RXN0-901: xanthine + NAD+ + H2O <=> urate + NADH + H+
- Rhea 16669: xanthine + NAD(+) + H2O = urate + NADH + H(+)
- SABIO-RK 196: NAD+ + H2O + Xanthine = NADH + H+ + Urate
- ModelSEED rxn01522 (xanthine:NAD+ oxidoreductase; NAD+-xanthine dehydrogenase; R02103; Xanthine dehydrogenase; xanthine dehydrogenase; xanthine oxidoreductase; xanthine-NAD+ oxidoreductase; xanthine/NAD+ oxidoreductase): H2O + NAD + XAN = NADH + H+ + Urate
- ModelSEED rxn31766 (Xanthine dehydrogenase; NAD+-xanthine dehydrogenase; rxn1446_x; xanthine dehydrogenase; xanthine oxidoreductase; xanthine-NAD+ oxidoreductase; xanthine/NAD+ oxidoreductase; xanthine:NAD+ oxidoreductase): H2O + NAD + XAN = NADH + H+ + Urate
- ModelSEED rxn31767 (Xanthine dehydrogenase; NAD+-xanthine dehydrogenase; rxn1446_v; xanthine dehydrogenase; xanthine oxidoreductase; xanthine-NAD+ oxidoreductase; xanthine/NAD+ oxidoreductase; xanthine:NAD+ oxidoreductase): H2O + NAD + XAN = NADH + H+ + Urate
- ModelSEED rxn31776 (Xanthine dehydrogenase; NAD+-xanthine dehydrogenase; rxn1446_g; xanthine dehydrogenase; xanthine oxidoreductase; xanthine-NAD+ oxidoreductase; xanthine/NAD+ oxidoreductase; xanthine:NAD+ oxidoreductase): H2O + NAD + XAN = NADH + H+ + Urate
- ModelSEED rxn31779 (Xanthine dehydrogenase; NAD+-xanthine dehydrogenase; rxn1446_m; xanthine dehydrogenase; xanthine oxidoreductase; xanthine-NAD+ oxidoreductase; xanthine/NAD+ oxidoreductase; xanthine:NAD+ oxidoreductase): H2O + NAD + XAN = NADH + H+ + Urate
- VMH XANDp: Nicotinamide adenine dinucleotide + Water + Xanthine => h + Nicotinamide adenine dinucleotide - reduced + Urate
- VMH r0502: Water + Nicotinamide adenine dinucleotide + Xanthine => h + Nicotinamide adenine dinucleotide - reduced + Urate
